globo-series glycosphingolipids biosynthesis

Organisms with evidence: Homo sapiens
Source: MetaCyc
The source copy stores no step order; order and directions below are inferred from shared metabolites.

Identifier: PWY-7838
Synonyms: globoglycosphingolipids biosynthesis
Pathway class: Sphingolipid Biosynthesis
Part of: superpathway of glycosphingolipids biosynthesis
Expected taxonomic range: Metazoa

Reaction steps:
1. UDP-α-D-glucose + a sphingosine ceramide => a β-D-glucosyl-N-acylsphingosine + UDP + H+ (EC 2.4.1.80; CERAMIDE-GLUCOSYLTRANSFERASE-RXN)
   enzyme: ceramide glucosyltransferase [Homo sapiens], encoded by UGCG (Q16739); located in membrane, endoplasmic reticulum, cytoplasm, extracellular space
2. UDP-α-D-galactose + a β-D-glucosyl-N-acylsphingosine => a lactosylceramide + H+ + UDP (EC 2.4.1.274; RXN-12119)
   enzyme: glucosylceramide β-1,4-galactosyltransferase [Homo sapiens], encoded by B4GALT6 (Q9UBX8)
3. UDP-α-D-galactose + a lactosylceramide => a globotriosylceramide + H+ + UDP (EC 2.4.1.228; 2.4.1.228-RXN)
   enzyme: lactosylceramide 4-α-galactosyltransferase [Homo sapiens], encoded by A4GALT (Q9NPC4); located in plasma membrane (sensu Animalia), Golgi apparatus
4. UDP-N-acetyl-α-D-galactosamine + a globotriosylceramide => a globotetraosylceramide + H+ + UDP (EC 2.4.1.79; 2.4.1.79-RXN)
   enzyme: globotriaosylceramide 3-β-N-acetylgalactosaminyltransferase [Homo sapiens], encoded by B3GALNT1 (UNQ531/PRO1074); located in membrane, Golgi apparatus
5. UDP-α-D-galactose + a globotetraosylceramide => SSEA-3 + H+ + UDP (EC 2.4.1.-; RXN-18298)
   enzyme: globotetraosylceramide β-1,3-galactosyltransferase [Homo sapiens], encoded by B3GALT5 (Q9Y2C3)
6. CMP-N-acetyl-β-neuraminate + SSEA-3 => SSEA-4 + CMP + H+ (EC 2.4.3.4; RXN-18299)
   enzyme: SSEA-3 α-2,3-sialyltransferase [Homo sapiens], encoded by ST3GAL2 (Q16842); located in membrane, Golgi apparatus
7. GDP-β-L-fucose + SSEA-3 => globo H + GDP + H+ (EC 2.4.1.-; RXN-18300)
   enzyme: SSEA-3 α-2-fucosyltransferase [Homo sapiens], encoded by FUT2 (Q10981); located in Golgi apparatus, Golgi membrane
   enzyme: SSEA-3 2-α-L-fucosyltransferase [Homo sapiens], encoded by FUT1 (P19526); located in plasma membrane (sensu Animalia), Golgi apparatus
   follows step 5
8. UDP-N-acetyl-α-D-galactosamine + a globotetraosylceramide => Forssman globoside + H+ + UDP (EC 2.4.1.88; 2.4.1.88-RXN)
   enzyme: globoside α-1,3-N-acetylgalactosaminyltransferase [Homo sapiens], encoded by GBGT1 (UNQ2513/PRO6002); located in membrane
   follows step 4

Genes (9): UGCG, B4GALT6, A4GALT, B3GALNT1, B3GALT5, ST3GAL2, FUT2, FUT1, GBGT1
